Roles of Epac in synaptic plasticity, neurodevelopment, and cell death
Epac: new emerging cAMP-binding protein. Kyungmin Lee. BMB Rep. 2021 Mar 31;54(3):149-156. PMC8016657, F2

Roles of Epac in synaptic plasticity, neurodevelopment, and cell death. (A) Effects of 8-CPT-induced activation and gene deletion of Epac. The 8-CPT activates both Epac1 and Epac2 in neural tissues. Note the stronger effect of 8-CPT on Epac1 activation (thick arrow) than Epac2 (thin arrow). Activation of Epac protein including Epac1 and Epac2 isoforms contributes to LTP maintenance via extracellular signal-regulated kinase 1/2 (ERK) activation, PACAP-mediated LTD induction via activation of p38 mitogen-activated protein kinases (MAPK), apoptosis by p38 MAPK-induced upregulation of Bim (Bcl-2-interacting mediator known as a Bcl-2 like protein 11), and inhibition of mTOR-independent autophagy activation through Rap2B/PLCε/inositol 1,4,5-trisphosphate (IP3) signaling pathway. However, effects of 8-CPT-induced Epac activation on neurite outgrowth and synaptic glutamate release are quite different and are not determined yet in neural tissue. (B) Role of Epac1 in neurite and axonal growth. Epac1 is involved in axonal growth through Rap1/ERK/cAMP-response element binding protein (CREB) signaling pathway. In Rap-independent manner, Epac1 plays a role in enhancement or inhibition of neurite growth via Rit/CREB activation or accumulation itself near plasma membrane regardless of binding to cAMP, respectively. (C) Role Epac2 and Epac2A isoform in neural tissues. Epac2 involves in adult neurogenesis and glial differentiation, apoptotic cell death and induces synaptic spine shrinkage and neurite outgrowth. The asymmetric expression of Ras/Epac2/Rap in dendritic compartments of cortical neurons affects the distribution of phosphorylated BRaf (p-BRaf) in dendrites and then maintenance of basal dendrite complexity in cortical neurons. However, the effect of Epac2 on LTP induction and maintenance is a controversial issue showing different results according to neural tissues. Epac2A isoform is required for LTD induction but not LTP in the hippocampus and astrocyte differentiation during development. LTP, long-term potentiation; LTD, long-term depression.

Automatic matches of the figure's words to Homo sapiens gene names (unchecked): RAP2B, MTOR, BRAF
